26S proteosome
Signalling relations curated in SPIKE. Organism: Homo sapiens.
Annu. Rev. Biochem. 1999. 68:1015-1068

Complex with members: PSMD5, PSMD2, PSMD1, PSMC6, PSMC5, PSMC4, PSMC3, PSMC2, PSMC1, PSMD11, PSMD3, PSMD6, PSMD13, PSMD10, PSMD8, PSMD7, PSMD12, PSMD9, PSMD14, PSME1, PSME2, PSME3